Pathway figure: Metabolic pathway of cholecalciferol (vitamin D3) and 1-alpha-hydroxycholecalciferol (1A) to 1,25-dihydroxycholecalciferol (1,25-(OH)2-D3)
Paper: Efficacy of 1-α-Hydroxycholecalciferol Supplementation in Young Broiler Feed Suggests Reducing Calcium Levels at Grower Phase. Matthew F. Warren, et al. Front Vet Sci. 2020;7:245. PMC7299047, Figure 1

Caption: Metabolic pathway of cholecalciferol (vitamin D3) and 1-alpha-hydroxycholecalciferol (1α) to 1,25-dihydroxycholecalciferol (1,25-(OH)2-D3). Vitamin D3 is converted to 25-hydroxycholecalciferol (25-OH-D3) in liver, then 25-OH-D3 is converted to 1,25-(OH)2 D3 in Kidney. 1α travels to liver to be converted to 1,25-(OH)2-D3. Green circle highlights C-25 of D3; orange circle highlights C-25 with hydroxyl group for 25-OH-D3; blue circles denote C-1 and C-25 hydroxyl groups of 1,25-(OH)2-D3; purple circle highlights C-1 hydroxyl group of 1α.
